Enzyme: pullulanase
EC 3.2.1.41
Class: Hydrolases > Glycosylases > Glycosidases, i.e. enzymes that hydrolyse O- and S-glycosyl compounds
Systematic name: pullulan 6-alpha-glucanohydrolase
Also called: limit dextrinase (erroneous); amylopectin 6-glucanohydrolase; bacterial debranching enzyme; debranching enzyme; alpha-dextrin endo-1,6-alpha-glucosidase; R-enzyme; pullulan alpha-1,6-glucanohydrolase

[Reaction]
Hydrolysis of (1->6)-alpha-D-glucosidic linkages in pullulan, amylopectin and glycogen, and in the alpha- and beta-limit dextrins of amylopectin and glycogen

[Comment]
Different from EC 3.2.1.142 (limit dextrinase) in its action on glycogen, and its rate of hydrolysis of limit dextrins. Its action on amylopectin is complete. Maltose is the smallest sugar that it can release from an alpha-(1->6)-linkage.

[Orthologs]
pullulanase (pulA, K01200)

[History]
EC 3.2.1.41 created 1972, modified 1976, modified 2000 (EC 3.2.1.69 created 1972, incorporated 1976)

[References]
Lee EYC and Whelan WJ. Glycogen and starch debranching enzymes. In: Boyer PD (ed). The Enzymes. 3rd ed. Vol. 5. New York: Academic Press; 1972. p. 191-234.
Bender H and Wallenfels K. Pullulanase (an amylopectin and glycogen debranching enzyme) from Aerobacter aerogenes. Methods Enzymol 8:555-559 (1966)
Manners DJ. Observations on the specificity and nomenclature of starch debranching enzymes. J Appl Glycosci 44:83-85 (1997)
